TFTC complex (TATA-binding protein-free TAF-II-containing complex)
Homo sapiens, CORUM

TFTC complex can replace TFIID in vitro, indicating that multiple preinitiation complexes may play an important role in regulating gene expression.

Functions: histone acetyltransferase activity; nucleus; DNA topological change; DNA-templated transcription initiation; positive regulation of DNA-templated transcription; chromosome organization
Cell line: HeLa cells
Purification: affinity chromatography technology; anti bait coimmunoprecipitation; molecular sieving
Reference: PMID 9603525

Subunits (16):
- TAF6 (TATA-box binding protein associated factor 6): Transcription initiation factor TFIID subunit 6
- TAF10 (TATA-box binding protein associated factor 10): Transcription initiation factor TFIID subunit 10
- KAT2A (lysine acetyltransferase 2A): Histone acetyltransferase KAT2A
- TAF5L (TATA-box binding protein associated factor 5 like): TAF5-like RNA polymerase II p300/CBP-associated factor-associated factor 65 kDa subunit 5L
- ATXN7 (ataxin 7): Ataxin-7
- TAF4 (TATA-box binding protein associated factor 4): Transcription initiation factor TFIID subunit 4
- TADA3 (transcriptional adaptor 3): Transcriptional adapter 3
- TAF2 (TATA-box binding protein associated factor 2): Transcription initiation factor TFIID subunit 2
- TAF5 (TATA-box binding protein associated factor 5): Transcription initiation factor TFIID subunit 5
- TAF7 (TATA-box binding protein associated factor 7): Transcription initiation factor TFIID subunit 7
- TRRAP (transformation/transcription domain associated protein): Transformation/transcription domain-associated protein
- SUPT3H (SPT3 homolog, SAGA and STAGA complex component): Transcription initiation protein SPT3 homolog
- SF3B3 (splicing factor 3b subunit 3): Splicing factor 3B subunit 3
- TAF9 (TATA-box binding protein associated factor 9): Transcription initiation factor TFIID subunit 9
- TAF6L (TATA-box binding protein associated factor 6 like): TAF6-like RNA polymerase II p300/CBP-associated factor-associated factor 65 kDa subunit 6L
- TAF12 (TATA-box binding protein associated factor 12): Transcription initiation factor TFIID subunit 12
